Possible Homo sapiens genes, matched automatically to the figure's text: BMAL1, PTEN, PDK1, GAK, BAD

Caption: Regulation of PI3K/AKT signaling pathways. PI3K/AKT is an intracellular signal transduction pathway that is composed of a number of signaling molecules. AKT is activated via its upstream kinase PDK1, while PTEN is a major negative regulator of AKT signaling. When phosphorylated, inhibitory effect of PTEN on PI3K/AKT is decreased. Activated AKT stimulates mTOR phosphorylation, which is a central regulator of cell metabolism, growth, proliferation and survival. Both AKT, ERK-1/2 and mTOR are negative regulators of cell death (Kilic et al., 2017). Regulation of PI3K/AKT signaling pathways in the presence (a) and absence (b) of Bmal1, and contribution of melatonin in these conditions were also summarized (c,d).
Paper: Interaction of melatonin and Bmal1 in the regulation of PI3K/AKT pathway components and cellular survival. Mustafa C. Beker, et al. Sci Rep. 2019;9:19082. PMC6910929, F3
Pathway figure: Regulation of PI3K/AKT signaling pathways
